MNXR114869: reaction in the MetaNetX namespace

Reaction: 5,10-dihydrophenazine 1-carboxylate + O2 = H2O2 + phenazine-1-carboxylate
Mass and charge balanced.
Compounds:
- 5,10-dihydrophenazine 1-carboxylate (MNXM37861; chebi:78312), C13H9N2O2, charge -1, SMILES O=C([O-])C1=C2NC3=CC=CC=C3NC2=CC=C1
- O2 (MNXM735438; chebi:15379), O2, charge 0, SMILES O=O
- H2O2 (MNXM732620; chebi:16240), H2O2, charge 0, SMILES [H]OO[H]
- phenazine-1-carboxylate (MNXM9013; chebi:62248), C13H7N2O2, charge -1, SMILES O=C([O-])C1=C2N=C3C=CC=CC3=NC2=CC=C1

The same reaction in each source database:
- KEGG R11577: 5,10-Dihydrophenazine-1-carboxylate + Oxygen <=> Phenazine-1-carboxylate + Hydrogen peroxide
- MetaCyc RXN-17694: 5,10-dihydrophenazine-1-carboxylate + dioxygen => phenazine-1-carboxylate + hydrogen peroxide
- Rhea 49956: 5,10-dihydrophenazine 1-carboxylate + O2 = phenazine-1-carboxylate + H2O2
- ModelSEED rxn44877: O2 + 5,10-dihydro-phenazine-1-carboxylate = H2O2 + phenazine-1-carboxylic acid
